Drug: Dolcanatide (USAN/INN)
KEGG drug D11233

Properties:
  Formula: C65H104N18O26S4
  Exact mass: 1680.6252
  Mol weight: 1681.90
  Type: Modified peptide

Efficacy:
  Anti-inflammatory, Enterotoxin receptor agonist

Targets:
  GUCY2C

Classification:
  Target-based classification of drugs > Enzymes > Lyases (EC4) > Phosphorus-oxygen lyases > GUCY2C

Comment:
  Treatment of gastrointestinal disorders, inflammatory bowel disease
  Uroguanylin analog

Cross-references:
  CAS: 1092457-65-2
  PubChem: 384585211
